A biochemical reaction

Equation
ATP + 1-Phosphatidyl-D-myo-inositol <=> ADP + 1-Phosphatidyl-1D-myo-inositol 4-phosphate

Compounds
- ATP (C00002, C10H16N5O13P3)
- ADP (C00008, C10H15N5O10P2)
- 1-Phosphatidyl-D-myo-inositol (C01194, C11H17O13PR2)
- 1-Phosphatidyl-1D-myo-inositol 4-phosphate (C01277, C11H18O16P2R2)

Substrate-product pairs
- ATP / ADP (RC00002)
- 1-Phosphatidyl-D-myo-inositol / 1-Phosphatidyl-1D-myo-inositol 4-phosphate (RC00078)

Pathways
- Inositol phosphate metabolism (map00562)
- Metabolic pathways (map01100)

Modules
- Inositol phosphate metabolism, PI=> PIP2 => Ins(1,4,5)P3 => Ins(1,3,4,5)P4 (M00130)

This reaction is ATP:1-phosphatidyl-1D-myo-inositol 4-phosphotransferase.
KEGG reaction R03361

Enzymes
- 1-phosphatidylinositol 4-kinase (EC 2.7.1.67)

Orthologs
- phosphatidylinositol 4-kinase A (PI4KA, K00888): human PI4KA, PI4KB; budding yeast STT4; Arabidopsis ATPI4K_ALPHA, AT1G51040
- phosphatidylinositol 4-kinase type 2 (PI4K2, K13711): human PI4K2B, PI4K2A; budding yeast LSB6
- phosphatidylinositol 4-kinase B (PI4KB, K19801): human PI4KB; budding yeast PIK1; Arabidopsis PI-4KBETA2, PI-4KBETA1

Cross-references
- RHEA: 19880
